Complex: GAL4-GAL80 transcription repressor complex
Organism: Saccharomyces cerevisiae S288C
Complex Portal accession: CPX-1044
Assembly: Heterotetramer

Acts to repress the GAL4 positive regulator of gene expression. The GAL network is a small set of genes that regulates galactose import and metabolism. The transcriptional activator GAL4 activates a set of enzymatic and regulatory genes by binding to their promoter regions. When galactose is the sole carbon source, the galactose-metabolizing enzymes are expressed at 1000 times their level in glucose. In the absence of galactose, GAL4 activity is repressed by forming a complex with the transcriptional repressor GAL80. In the presence of galactose and ATP, the GAL3-GAL80 complex (CPX-1042) forms, removing GAL80 from the GAL4-activation domain, which is then able to recruit the transcriptional machinery. It is also possible a tripartite complex forms (GAL4-GAL80-GAL3), which counterbalances the effect of GAL80 on GAL4 and allows GAL4 to interact with promoters. GAL3 primarily binds with ATP and galactose in the cytoplasm, then moves into the nucleus to interact with GAL80. A paralogous complex, GAL1-GAL80 (CPX-1043) can also form but appears to have lower activity as a transcriptional inducer of GAL genes. It is possible that GAL3-GAL80 may be involved solely in the short-term response to galactose and GAL1-GAL80 is required for continued expression of the GAL genes.

Properties: The interaction between the two GAL80 occurs largely through the interaction between two large beta-sheets, forming a very extensive dimerization surface. NAD+ facilitates Gal80 binding to Gal4, while NADP+ destabilizes this interaction and may be the initial trigger for Gal4 activation.

Gene Ontology: negative regulation of transcription from RNA polymerase II promoter by galactose (GO:0000431); galactose metabolic process (GO:0006012); nucleus (GO:0005634); transcription repressor complex (GO:0017053)

Components:
1. NAD(+) (CHEBI:15846), 2 copies
2. GAL4 (Regulatory protein GAL4, UniProt P04386), 2 copies
3. GAL80 (Galactose/lactose metabolism regulatory protein GAL80, UniProt P04387), 2 copies

PDB structures: 3BTS
Evidence: physical interaction evidence used in manual assertion (ECO:0000353); intact:EBI-13916649